CMP-N-acetylneuraminate-beta-galactosamide-alpha-2,3-sialyltransferase 1 (ST3GAL1, UniProt Q11201)

Organism: Homo sapiens
EC: 2.4.99.4

Reactions catalysed
Cytidine monophosphate N-acetylneuraminic acid + Ganglioside GM1 (18:1/20:0) => Cytidine monophosphate + GD1a
Cytidine monophosphate N-acetylneuraminic acid + GD1b => Cytidine monophosphate + GT1b
Cytidine monophosphate N-acetylneuraminic acid + GA1 => Cytidine monophosphate + GM1b

Function
It may be responsible for the synthesis of the sequence NeuAc-alpha-2,3-Gal-beta-1,3-GalNAc- found on sugar chains O-linked to Thr or Ser and also as a terminal sequence on certain gangliosides. SIAT4A and SIAT4B sialylate the same acceptor substrates but exhibit different Km values.